SynGO synapse annotation of Cxadr
Organism: Mus musculus
Type: Gene Ontology causal activity model
Rationale: Figure 2a,b: CAR (gene CXADR) was consistently enriched in synaptosomes (but not detected in PSD) fractions from both mouse and human brain tissue. Figure 2c-f: immunofluorescence labeling of cultured hippocampal neurons showed partial co-localization of CAR (gene CXADR) with VGLUT and, to a lesser extend, VGAT suggesting presynaptic localization. Triple-staining for CAR, VGLUT and PSD95 (DLG4) confirmed localization of CAR at presynaptic terminals to postsynaptic densities. "Together, these data demonstrate that CAR is preferentially expressed by neurons in the mouse brain, on the soma of cells in the SGZ of the DG, in the mossy fibers in the SLu, and in axons projecting from the entorhinal cortex. At the synapse, CAR is at the presynapse and undetectable at the postsynapse, suggesting that intercellular CAR-CAR interactions that predominate in epithelial cells are not occurring at the synapse." Based on the known transmembrane topology of this protein, "integral component of ... membrane" term was selected.. Experimental description: For IHC/IF staining the author writes (From M+M): "Goat anti-CAR Ab (R&D Systems). Two rabbit anti-CAR antibodies (Bethyl A302-847A and Atlas HPA003342) gave identical signals during immunofluorescence (IF) assay in wild-type (WT) and CAR-CNSKO mice." From M+M: "Presynaptic and postsynaptic protein extracts from the hippocampi of control and CAR-CNSKO mice were used in immunoblotting. (...) Preparation of the synaptosome postsynaptic density (PSD) and presynaptic web (PSW) fractions was performed as described previously (Garside et al., 2009)." This was also performed on human tissue. The CAR antibody used for immunoblotting is not specified in the M+M
Gene products: Cxadr

Annotated activities:
1. activity of Cxadr [PMID 27629708]
   occurs in: presynaptic membrane (part of glutamatergic synapse (part of hippocampal formation)) [PMID 27629708]

2. activity of Cxadr [PMID 27629708]
   occurs in: presynaptic membrane (part of GABA-ergic synapse (part of hippocampal formation)) [PMID 27629708]